spoIID
Bacillus subtilis 168, DBTBS 4.1

Genes
Genes Synonyms Direction Genome position Function COG ID
spoIID spoIIC - 3776722..3777753 COG2385D

Operon evidence: integrational plasmids
Reference: Lopez-Diaz I, et al. (1986)

Promoters

Binding factor Regulation Location Absolute position Binding seq.(cis-element) Experimental evidence
SigE Promoter -39:+4 3777781..3777823 AGAGTCATATTAGCTTGTCCCTGCCCATAGACTAGACTAGAGT Rong S, et al. (1986): RO S1
SpoIIID Negative -60:+1 3777784..3777844 ATAAAGTTTCTGTCCAAAACGAGAGTCATATTAGCTTGTCCCTGCCCATAGACTAGACTAG Eichenberger P, et al. (2004): FT GS AR
Spo0A ND ND ND ND Molle V, et al. (2003): GS CH

Terminator

Terminator sequence Absolute position Position from stop codon Free energy [kcal/mol] Downstream of
AAAAAGACGCTCATTGGGCGTCTTTTTCTGTTCCTGA
     >>>>>>>   <<<<<<<
3776700..3776716
6..22
-11.4
spoIID
